MNXR99483: Formate Dehydrogenase (ferrocytochrome c6)

Reaction: CO2 [side 1] + 2 Ferrocytochrome c6 [side 2] = 2 Ferricytochrome c6 [side 2] + formate [side 1]
Not balanced or not checked. Transport between compartments.
Compounds:
- CO2 (MNXM13; chebi:16526), CO2, charge 0, SMILES O=C=O
- Ferrocytochrome c6 (MNXM146395; biggM:focytc6)
- Ferricytochrome c6 (MNXM146389; biggM:ficytc6)
- formate (MNXM39; chebi:15740), CHO2, charge -1, SMILES [H]C(=O)[O-]

The same reaction in each source database:
- BiGG FDH6_1 (Formate Dehydrogenase (ferrocytochrome c6)): CO2 CO2 [cytosol] + H+ [cytosol] + 2 Ferrocytochrome c6 [lysosome] = Formate [cytosol] + 2 Ferricytochrome c6 [lysosome]
- BiGG FDH6pp (Formate Dehydrogenase (ferrocytochrome c6) (periplasm)): CO2 CO2 [cytosol] + H+ [cytosol] + 2 Ferrocytochrome c6 [periplasm] = Formate [cytosol] + 2 Ferricytochrome c6 [periplasm]
